Higd1c mouse PMID:36255054
Organism: Mus musculus
Type: Gene Ontology causal activity model
Gene products: Higd1c

Activities in causal order:
1. activity of Higd1c [mutant phenotype: PMID 36255054]
   is causally upstream of or within step 2 (response to hypoxia) [mutant phenotype: PMID 36255054]
2. response to hypoxia
   occurs in: mitochondrion [PMID 36255054]
3. activity of Higd1c [direct assay: PMID 36255054]
   is causally upstream of or within step 4 (protein-containing complex binding) [direct assay: PMID 36255054]
4. protein-containing complex binding
   electron transport chain complex IV
5. activity of Higd1c [mutant phenotype: PMID 36255054]
   is causally upstream of or within step 6 (response to hypoxia) [mutant phenotype: PMID 36255054]
6. response to hypoxia
   occurs in: carotid body [PMID 36255054]
7. activity of Higd1c [mutant phenotype: PMID 36255054]
   is causally upstream of or within step 8 (response to hypoxia) [mutant phenotype: PMID 36255054]
8. response to hypoxia
   occurs in: chemoreceptor cell [PMID 36255054]